Organism: Bacillus cereus (strain ATCC 14579 / DSM 31 / CCUG 7414 / JCM 2152 / NBRC 15305 / NCIMB 9373 / NCTC 2599 / NRRL B-3711)

Member: Bifunctional protein GlmU, gene glmU (BC_0054), UniProt Q81J98, EC 2.7.7.23, 2.3.1.157
  alpha-D-glucosamine 1-phosphate + acetyl-CoA = N-acetyl-alpha-D-glucosamine 1-phosphate + CoA + H(+) [RHEA:13725]
  N-acetyl-alpha-D-glucosamine 1-phosphate + UTP + H(+) = UDP-N-acetyl-alpha-D-glucosamine + diphosphate [RHEA:13509]
  Cofactors: Mg(2+)
  Location: Cytoplasm
  Function: Catalyzes the last two sequential reactions in the de novo biosynthetic pathway for UDP-N-acetylglucosamine (UDP-GlcNAc). The C-terminal domain catalyzes the transfer of acetyl group from acetyl coenzyme A to glucosamine-1-phosphate (GlcN-1-P) to produce N-acetylglucosamine-1-phosphate (GlcNAc-1-P), which is converted into UDP-GlcNAc by the transfer of uridine 5-monophosphate (from uridine 5-triphosphate), a reaction catalyzed by the N-terminal domain.
  Evidence for the pathway: by sequence model

Pathway: LPS lipid A biosynthesis (bacterial outer membrane biogenesis) in Bacillus cereus (strain ATCC 14579 / DSM 31 / CCUG 7414 / JCM 2152 / NBRC 15305 / NCIMB 9373 / NCTC 2599 / NRRL B-3711).
